Olfr275 (MGI:MGI:3030109)
Organism: Mus musculus
Type: Gene Ontology causal activity model

Annotated activities:
- Or13f5 acts causally upstream of or within G protein-coupled receptor signaling pathway [PMID 14611657]
- Or13f5 acts causally upstream of or within sensory perception of smell [PMID 14611657]
- Or13f5 has olfactory receptor activity [PMID 14611657]
Other statements:
- Or13f5 (located in membrane) [PMID 14611657]